epothilone B
Rattus norvegicus, Comparative Toxicogenomics Database, MeSH C093788

Epothilone B results in decreased expression of protein:
- Calca (PMID 26883566)

Interactions in context:
- epothilone B affects the reaction [[Capsaicin co-treated with NGF protein] results in increased secretion of CALCA protein] (PMID 26883566)
- epothilone B inhibits the reaction [Potassium results in increased secretion of CALCA protein] (PMID 26883566)
- epothilone B promotes the reaction [[Potassium co-treated with NGF protein] results in increased secretion of CALCA protein] (PMID 26883566)

Effects on cell and tissue processes:
- epothilone B results in decreased neuron projection arborization, in Ganglia, Spinal, Neurons, Cells, Cultured (PMID 26883566)
- epothilone B results in decreased neuron projection development, in Ganglia, Spinal, Neurons, Cells, Cultured (PMID 26883566)
